1-oleoyl-2-acetylglycerol
Rattus norvegicus, Comparative Toxicogenomics Database, MeSH C038237

1-oleoyl-2-acetylglycerol results in increased secretion of protein:
- Pthlh (PMID 7946399)

1-oleoyl-2-acetylglycerol results in increased activity of protein:
- Trpc6 (PMID 20177073)

1-oleoyl-2-acetylglycerol results in increased activity of protein mutant form:
- Trpc6 (PMID 20177073)

Interactions in context:
- 4-((3,4-(methylenedioxy)benzyl)amino)-6-methoxyquinazoline analog inhibits the reaction [1-oleoyl-2-acetylglycerol results in increased activity of TRPC6 protein] (PMID 20177073)
- 8-bromocyclic GMP inhibits the reaction [1-oleoyl-2-acetylglycerol results in increased activity of TRPC6 protein] (PMID 20177073)
- KT 5823 inhibits the reaction [4-((3,4-(methylenedioxy)benzyl)amino)-6-methoxyquinazoline analog inhibits the reaction [1-oleoyl-2-acetylglycerol results in increased activity of TRPC6 protein]] (PMID 20177073)
- S-Nitroso-N-Acetylpenicillamine inhibits the reaction [1-oleoyl-2-acetylglycerol results in increased activity of TRPC6 protein] (PMID 20177073)
